MNXR111994: S-adenosyl-L-methionine:isoandrocymbine O-methyltransferase

Reaction: S-adenosyl-L-homocysteine (MNXM1102167) + H(+) (MNXM1) + O-Methylandrocymbine (MNXM5859) = S-adenosyl-L-methionine (MNXM1363767) + Isoandrocymbine (MNXM91210)
Mass and charge balanced.
EC numbers: 2.1.1; 2.1.1.-

The same reaction in each source database:
- KEGG R08449 (S-adenosyl-L-methionine:isoandrocymbine O-methyltransferase): Isoandrocymbine + S-Adenosyl-L-methionine <=> O-Methylandrocymbine + S-Adenosyl-L-homocysteine
- MetaCyc RXN-9207: S-adenosyl-L-methionine + (S)-isoandrocymbine => H+ + O-methylandrocymbine + S-adenosyl-L-homocysteine
- ModelSEED rxn12095 (S-Adenosyl-L-methionine:Isoandrocymbine O-methyltransferase; R08449): S-Adenosyl-L-methionine + Isoandrocymbine = S-Adenosyl-homocysteine + H+ + O-Methylandrocymbine
- ModelSEED rxn25450 (RXN-9207.c): S-Adenosyl-L-methionine + (S)-isoandrocymbine = S-Adenosyl-homocysteine + H+ + O-Methylandrocymbine
